Organism: Delftia acidovorans (strain DSM 14801 / SPH-1)

Sub-pathway: NH(3) and pyruvate from D-alanine
Step 1 of 1: D-amino acid dehydrogenase, gene dadA (Daci_3117), UniProt A9BU40, EC 1.4.99.-
  a D-alpha-amino acid + A + H2O = a 2-oxocarboxylate + AH2 + NH4(+) [RHEA:18125]
  Cofactors: FAD
  Function: Oxidative deamination of D-amino acids.

Pathway: D-alanine degradation (amino-acid degradation) in Delftia acidovorans (strain DSM 14801 / SPH-1).
